prenyl-diphosphate:hapalindole G prenyltransferase (ambiguine A-forming)
KEGG reaction R13303

Equation
Dimethylallyl diphosphate + Hapalindole G <=> Ambiguine A + Diphosphate

Compounds
- Diphosphate (C00013, H4P2O7)
- Dimethylallyl diphosphate (C00235, C5H12O7P2)
- Hapalindole G (C21974, C21H23ClN2)
- Ambiguine A (C22903, C26H31ClN2)

Enzymes
- hapalindole G dimethylallyltransferase (EC 2.5.1.159)
